Relations of Homo sapiens SRP19 in Comparative Toxicogenomics Database, through Pathway Commons
This database curates links between chemicals and genes. Its gene-to-gene pairs are inferred by rule, often only because both genes are linked to the same chemical, so the cited papers may not show a direct effect.

SRP19 has its state changed by OGA.
SRP19 is affected by 4-hydroxyphenyl retinamide [PMID 16671099]; 5-fluorouracil [PMID 16391804]; Bisphenol B [PMID 34186270]; CGP 52608 [PMID 28238834]; CH-223191 [PMID 28655636]; FR900359 [PMID 37730182]; benzo[a]pyrene diol epoxide I [PMID 19150397]; bisphenol A [PMID 21786754, 30903817]; chloropicrin [PMID 26352163]; cyclosporin A [PMID 20106945, 25562108]; enzyme inhibitor [PMID 23301498]; gold molecular entity [PMID 34973136]; irinotecan [PMID 16391804]; ivermectin [PMID 32959892]; methylmercury chloride [PMID 28001369]; ozone [PMID 35430440]; ribonucleotide; tetrahydropalmatine [PMID 20109541]; titanium dioxide [PMID 34973136]; tunicamycin [PMID 22378314].
SRP19 is in a complex with RORA.